MUSK+LRP4
Organism: Homo sapiens

Ligands in cell-cell communication lists:
AGRN (Agrin): listed by CellPhoneDB v5; Signaling by Agrin; ligand-receptor